Kinetic measurements of one enzymatic reaction
Bacillus cereus: sphingomyelin phosphodiesterase (EC 3.1.4.12), sph (P11889), cerB (P33377), sph (P09599). Source: Chromogenic assay for the activity of sphingomyelinase from Bacillus cereus and its application to the enzymatic hydrolysis of lysophospholipids (PMID 15516713).
  - forward direction; rate law Michaelis-Menten; pH 7.5, 37 °C; concentration(unknown compound) 4e-07 to 2.33e-06 mg/ml, Km(Myristoyllysophosphatidylcholine) 0.000411 ± 3.1e-05 M, kcat 1.733e-05 ± 1e-06 s^-1, kcat/Km(Myristoyllysophosphatidylcholine) 4.233e-08 ± 4e-09 M^-1 s^-1, concentration(Myristoyllysophosphatidylcholine) 0.001 M

Reaction: H2O + Myristoyllysophosphatidylcholine <-> Choline phosphate + Monomyristin (SABIO-RK)